hsa-miR-519d-3p
Homo sapiens, miRTarBase

Content: experimentally tested microRNA to target interactions; genes are those of the organism named

Repressed targets with strong evidence (15):
- AKT3 (AKT serine/threonine kinase 3): Luciferase reporter assay, Western blot (site GCUGAUGAGAAUCAUGCACUUUU); PMID 22262409
- CDKN1A (cyclin dependent kinase inhibitor 1A): qRT-PCR, Luciferase reporter assay, Western blot; Luciferase reporter assay, Western blot (site AGAAGUAAACAGAUGGCACUUUG); PMID 20190813, 22262409
- E2F1 (E2F transcription factor 1): Luciferase reporter assay (site GGCUCUAACUGCACUUUC); PMID 28146423
- HIF1A (hypoxia inducible factor 1 subunit alpha): Luciferase reporter assay, Western blotting, qRT-PCR, Immunohistochemistry (IHC), Immunofluorescence, Flow cytometry (site AAUGUUUGAUUUUAUGCACUUUG); PMID 35959792
- HMGB1 (high mobility group box 1): PAR-CLIP, HITS-CLIP, luciferasereporterassay, westernblotting, qrt-pcr (site CCCUUUAAAAAUACUCACUUUA); PMID 32602212
- MBOAT2 (membrane bound glycerophospholipid O-acyltransferase 2): Luciferase reporter assay, Immunoprecipitaion (IP), qRT-PCR; PMID 32796815
- MKI67 (marker of proliferation Ki-67): GFP reporter assay, qRT-PCR (site GCUCUUAGCAGAGGCACUUG); PMID 21524841
- MMP2 (matrix metallopeptidase 2): Luciferase reporter assay; PMID 25803859
- PPARA (peroxisome proliferator activated receptor alpha): Luciferase reporter assay, qRT-PCR, Western blot; PMID 20057369
- PTEN (phosphatase and tensin homolog): Luciferase reporter assay, Western blot (site GGAUUAAUAAAGAUGGCACUUUC); Luciferase reporter assay, Western blot, HITS-CLIP, qrt-pcr; PMID 22262409, 32422900
- RAB10 (RAB10, member RAS oncogene family): PAR-CLIP, luciferasereporterassay, westernblotting, qrt-pcr, microarray; PMID 32346312
- SMAD7 (SMAD family member 7): Luciferase reporter assay, qRT-PCR, Western blot; PMID 27006642
- STAT3 (signal transducer and activator of transcription 3): Luciferase reporter assay, qRT-PCR, Western blot (site CUUUGAGCAAUCUGGGCACUUUU); PMID 26238950
- TIMP2 (TIMP metallopeptidase inhibitor 2): Luciferase reporter assay, Western blot (site TGCAGATGTAGTGATCAGGGC); PMID 22262409
- TROAP (trophinin associated protein): Luciferase reporter assay, Immunoprecipitaion (IP), qRT-PCR; PMID 32796815

Weak evidence from HITS-CLIP, PMID 19536157 (11):
ACOX1 CDIPT FAHD1 GOLGA2 KLRD1 MAPKAPK5 PEA15 RFXAP YTHDC1 ZBED1 ZNF454

Weak evidence from HITS-CLIP, PMID 21572407 (2):
- ARHGAP42 (Rho GTPase activating protein 42)
- PCNX2 (pecanex 2)

Weak evidence from HITS-CLIP, PMID 22473208 (353):
ARHGAP1, AAK1, RRM2, PLAGL2, IER3, GIGYF1, MXI1, GID4, TENT5C, ITCH, AFF1, EIF5A2, KLHL28, E2F3, CYBRD1, PFKP, NCOA3, SRSF2, SESN2, BTN3A2, SPOPL, AGO1, TMEM245, NRBP1, EEIG1,
TOPORS, CCSER2, E2F2, EZH1, ZBTB4, EEA1, ANKIB1, SSX2IP, TMEM127, CEP97, GAB1, SAMD9L, TRIM8, RUNDC1, CIT, MIDEAS, ATG2A, NSD2, MED17, FCHO2, SAMTOR, SACS, KPNA2, C9orf40, REEP3,
SCAMP5, RPL17, MAP3K3, RSRP1, CRK, IQSEC1, ATG16L1, SIKE1, TMEM167A, ATG2B, TRAPPC10, RPA2, ZNF597, UBFD1, PARD6B, ETF1, KIF23, SEC23A, FMNL3, SCAMP2, SMAD6, EIF4G2, MICB, GABBR1, OXR1,
WDR89, ALDH9A1, TMX3, ZBTB9, ARCN1, SUSD6, PIP4K2A, MECP2, SQSTM1, GNAS, ZNFX1, PHF6, LDLR, BTN3A1, AKTIP, TMBIM6, PCMTD1, GLO1, SLC4A7, LPGAT1, CAMK2N2, CHURC1, RAB11FIP1, BAGE5, VPS26A,
JAK1, DDX5, SUCO, HIF1AN, PPP6C, NHLRC3, STX6, ATXN1, NPAT, FOXK2, PTPN4, MIMS1, IFNAR1, ATP2B1, WEE1, RAB12, N4BP1, NIPA1, PRPF4, GNS, CMTR2, RBBP7, FEZ2, DDHD1, ATG14,
ACADSB, CLOCK, RAB22A, VPS13C, ANKRD12, WDR37, UBC, MKRN1, VTI1A, CAPRIN2, HAUS8, TNRC6A, FBXO10, CEP57, FOXJ3, ZBTB18, TGFBR2, GAK, MINK1, TNFRSF21, ANKFY1, ZNF280C, SLC16A9, FBXO48, LIMA1,
TMEM67, MTMR3, C6orf120, ANKRD13C, BLOC1S3, PTGER4, PTGES3, GRAMD1A, PIGO, PLEKHO2, MIDN, TCF4, REV1, MAPK1, CD47, TET3, NR2C2, PRR14L, HECA, PURB, C2orf69, EMSY, GABPB1, GRPEL2, ENTPD7,
IFNAR2, MAK16, HYCC2, RCCD1, TSG101, RFXANK, TAX1BP1, HBP1, CRY2, TRIM32, FRMD6, POLQ, MAP3K2, PNPLA4, NFAT5, ORAI1, M6PR, DENND5B, POFUT1, ERAP1, ZBTB33, MLXIP, ZNF12, ZBTB6, ATL3,
PIP4K2C, ARL1, TXLNA, CHIC1, KIAA1191, CMPK1, CTSS, GOLGA1, TWF1, ARHGAP12, CCL1, PPP3R1, DORIP1, SGTB, RABEP1, SNTB2, MSMO1, ARHGAP35, USP3, PGM2L1, CRTC3, CROT, MKNK2, SENP1, SEPTIN2,
REEP5, CYLD, CHAF1A, CNOT7, BMPR2, USP28, LASP1, TNKS2, ITPKB, ASB1, PPP1R3B, CPOX, TGOLN2, RNF216, SOD2, BNIP2, VCPKMT, TLCD3A, OCRL, MASTL, ARID4B, CCP110, BRMS1L, ABCA1, GBF1,
RAN, CASP2, UBR5, SKI, MTF1, TBC1D17, AP1G1, E2F5, EFCAB14, TANC1, PLXNA1, U2SURP, ABHD2, TMEM64, USP32, LAPTM4A, KLHL15, ORMDL3, HCP5, RAPGEF4, YOD1, SSH2, PEAK1, AGFG2, USP16,
TMEM123, SACK1D, SEMA4B, FBXL5, NAA50, BTN3A3, CHD9, RAB30, NIBAN1, SLK, PANK3, DNM1L, CAMTA1, TNFAIP1, NUP98, TADA2B, RBM12B, ANKRD52, ACBD5, NABP1, NCAPD2, NUP35, SMAD5, PDZD11, RAB5B,
FEM1C, PHLPP2, MCL1, DNAJC27, GBP3, NFATC2IP, PAFAH1B1, LAMC1, KATNAL1, ARHGEF18, ZBTB7A, POLR3G, KLHL20, ZNF800, GPAM, CFL2, BTBD7, DUSP18, CCDC137, ARHGEF7, SLAIN2, WDR1, FAF2, ARAP2, INPP5F,
PPP1R12B, FBXO31, MAP3K14, ADD1, PRNP, STK17B, TMEM138, TXNIP, VDAC1, ATP6V0E1, TPRG1L, TRAPPC14, ZNF770, LYSMD3, PKMYT1, FBXO21, SLC35F5, FAM117B, SEC16A, TTPAL, FYCO1, ZRANB1, ACAP2, ZNF280B, TMEM267,
UBE2Q2, UXS1, DYNC1LI2

Weak evidence from HITS-CLIP, PMID 22927820 (6):
CCDC30 ENTPD4 HAS2 MTMR9 SLC35F6 STAC2

Weak evidence from HITS-CLIP, PMID 23313552 (114):
- ABCG8 (ATP binding cassette subfamily G member 8)
- ABHD18 (abhydrolase domain containing 18)
- ACOT9 (acyl-CoA thioesterase 9)
- ANKS4B (ankyrin repeat and sterile alpha motif domain containing 4B)
- ASB16 (ankyrin repeat and SOCS box containing 16)
- ATP1B3 (ATPase Na+/K+ transporting subunit beta 3)
- BCAS4 (breast carcinoma amplified sequence 4)
- BHMT2 (betaine--homocysteine S-methyltransferase 2)
- BKGD (beta-keto-L-gulonate decarboxylase)
- C14orf119 (chromosome 14 open reading frame 119)
- C1orf50 (chromosome 1 open reading frame 50)
- CAPZA2 (capping actin protein of muscle Z-line subunit alpha 2)
- CCDC125 (coiled-coil domain containing 125)
- CCDC198 (coiled-coil domain containing 198)
- CCL5 (C-C motif chemokine ligand 5)
- CD28 (CD28 molecule)
- CEP104 (centrosomal protein 104)
- CPS1 (carbamoyl-phosphate synthase 1)
- CPT1A (carnitine palmitoyltransferase 1A)
- CXorf38 (chromosome X open reading frame 38)
- DCTN5 (dynactin subunit 5)
- DDI2 (DDI proteasomal shuttling factor 2)
- DNAJB13 (DnaJ heat shock protein family (Hsp40) member B13)
- DNAJB4 (DnaJ heat shock protein family (Hsp40) member B4)
- DNAL1 (dynein axonemal light chain 1)
- DRAXIN (dorsal inhibitory axon guidance protein)
- EIF2B2 (eukaryotic translation initiation factor 2B subunit beta)
- ESR2 (estrogen receptor 2)
- F2RL1 (F2R like trypsin receptor 1)
- FAAP24 (FA core complex associated protein 24)
- FKBP14 (FKBP prolyl isomerase 14)
- FOXRED2 (FAD dependent oxidoreductase domain containing 2)
- GDF5-AS1 (GDF5 antisense RNA 1)
- GEMIN8 (gem nuclear organelle associated protein 8)
- GNB5 (G protein subunit beta 5)
- GPRIN3 (GPRIN family member 3)
- GTF2H3 (general transcription factor IIH subunit 3)
- GTF2IRD2 (GTF2I repeat domain containing 2)
- GTF2IRD2B (GTF2I repeat domain containing 2B)
- H2BC11 (H2B clustered histone 11)
- HOOK3 (hook microtubule tethering protein 3)
- HS3ST1 (heparan sulfate-glucosamine 3-sulfotransferase 1)
- IRAK4 (interleukin 1 receptor associated kinase 4)
- ISCA2 (iron-sulfur cluster assembly 2)
- KCND3 (potassium voltage-gated channel subfamily D member 3)
- KCNK6 (potassium two pore domain channel subfamily K member 6)
- KLF10 (KLF transcription factor 10)
- KLHL27 (kelch like family member 27)
- LDHD (lactate dehydrogenase D)
- LGSN (lengsin, lens protein with glutamine synthetase domain)
- LINC00598 (long independently transcribed non-coding RNA 598)
- LRIF1 (ligand dependent nuclear receptor interacting factor 1)
- LRRD1 (leucine rich repeats and death domain containing 1)
- LY6G5B (lymphocyte antigen 6 family member G5B)
- MAN2B2 (mannosidase alpha class 2B member 2)
- MANEAL (mannosidase endo-alpha like)
- METTL8 (methyltransferase 8, tRNA N3-cytidine)
- MSH3 (mutS homolog 3)
- MTRFR (mitochondrial translation release factor in rescue)
- MYLK3 (myosin light chain kinase 3)
- MYO1F (myosin IF)
- MYPN (myopalladin)
- NUDT3 (nudix hydrolase 3)
- NUGGC (nuclear GTPase, germinal center associated)
- OCIAD1 (OCIA domain containing 1)
- ORAI2 (ORAI calcium release-activated calcium modulator 2)
- PARD3 (par-3 family cell polarity regulator)
- PDE4C (phosphodiesterase 4C)
- PDHB (pyruvate dehydrogenase E1 subunit beta)
- PRXL2A (peroxiredoxin like 2A)
- PTGIS (prostaglandin I2 synthase)
- QRFPR (pyroglutamylated RFamide peptide receptor)
- RABGAP1L (RAB GTPase activating protein 1 like)
- RBM41 (RNA binding motif protein 41)
- RFK (riboflavin kinase)
- RNF115 (ring finger protein 115)
- RNF19B (ring finger protein 19B)
- RNF34 (ring finger protein 34)
- RPL14 (ribosomal protein L14)
- RTN2 (reticulon 2)
- SANBR (SANT and BTB domain regulator of CSR)
- SERINC1 (serine incorporator 1)
- SF3B3 (splicing factor 3b subunit 3)
- SH3BP5 (SH3 domain binding protein 5)
- SLC1A5 (solute carrier family 1 member 5)
- SLC25A33 (solute carrier family 25 member 33)
- SLC6A4 (solute carrier family 6 member 4)
- SLC7A11 (solute carrier family 7 member 11)
- STX4 (syntaxin 4)
- SUGP1 (SURP and G-patch domain containing 1)
- SYNPO2L (synaptopodin 2 like)
- TENT4B (terminal nucleotidyltransferase 4B)
- THEM4 (thioesterase superfamily member 4)
- TLR7 (toll like receptor 7)
- TMOD3 (tropomodulin 3)
- TNIP3 (TNFAIP3 interacting protein 3)
- TRAF3IP2 (TRAF3 interacting protein 2)
- TRIOBP (TRIO and F-actin binding protein)
- TSPAN6 (tetraspanin 6)
- UBE2V2 (ubiquitin conjugating enzyme E2 V2)
- UBOX5 (U-box domain containing 5)
- VPS53 (VPS53 subunit of GARP complex)
- WWC1 (WW and C2 domain containing 1)
- XTBD1 (XRN2 binding domain containing 1)
- ZBTB25 (zinc finger and BTB domain containing 25)
- ZMAT3 (zinc finger matrin-type 3)
- ZNF174 (zinc finger protein 174)
- ZNF347 (zinc finger protein 347)
- ZNF426 (zinc finger protein 426)
- ZNF446 (zinc finger protein 446)
- ZNF578 (zinc finger protein 578)
- ZNF665 (zinc finger protein 665)
- ZNF7 (zinc finger protein 7)
- ZYG11A (zyg-11 family member A, cell cycle regulator)

Weak evidence from HITS-CLIP, PMID 23706177 (6):
- ZNF785 (zinc finger protein 785)
- RAB42 (RAB42, member RAS oncogene family)
- WDR73 (WD repeat domain 73)
- ABI2 (abl interactor 2)
- RMND1 (required for meiotic nuclear division 1 homolog)
- N4BP2L2 (NEDD4 binding protein 2 like 2)

Weak evidence from HITS-CLIP, PMID 23824327 (35):
KIAA0232, SRCAP, DHODH, CDIN1, APOH, OSTM1, ICA1L, C15orf40, PAK6, POLR3F, LIAS, MFSD2A, SPCS1, ATAT1, POLM, GRK3, GTF2H2C, LSM3, FAXC, ELOC, RANGAP1, MELK, BRI3BP, CYB5A, SPIB,
CBX8, WDR53, FEM1A, TM4SF5, PNRC1, GATAD1, CBX5, H2BC8, HIP1, DEGS1

Weak evidence from HITS-CLIP, PMID 24906430 (3):
- MYH9 (myosin heavy chain 9)
- PIWIL2 (piwi like RNA-mediated gene silencing 2)
- PRKCB (protein kinase C beta)

Weak evidence from HITS-CLIP, PMID 27418678 (11):
ZNF786, LRRC58, DCPH1, C17orf75, FAM241A, OLAH, DNAAF10, SP2, SON, MRPS10, MPPE1

Weak evidence from PAR-CLIP, HITS-CLIP, PMID 21572407 (4):
ACSL4, USP48, CERCAM, ULK1

Weak evidence from PAR-CLIP, PMID 20371350 (35):
AGMAT, BICD2, C18orf32, CAV1, CCDC6, CCDC71L, CEP43, CKAP2, CLIP4, COX6B1, DCAF8, DSPP, EIF4A2, F2R, GPR137B, HMGB2, ITGB1, KCNB1, KDM6B, LRP12, LRPAP1, NKIRAS1, OTUD4, PRRG4, RACGAP1,
RPL17-C18orf32, RPRD2, RRAS2, RUNX3, SESN3, SNAP47, TSKU, ZBTB37, ZNF35, ZNF354B

Weak evidence from PAR-CLIP, PMID 21572407 (71):
ARSJ, CBX1, CLIC4, CSDE1, DIS3L, DNAJC28, DYRK2, EGLN3, EIF2S1, ENPP5, EPHA4, F2RL3, FAM89A, FEM1B, FICD, FJX1, FMNL2, FOXC1, FOXJ2, FRS2, GDF11, GNPTAB, H2BC5, HOXD11, HSPA4L,
ISOC1, LEPROT, LUZP2, MAVS, MCC, MOSMO, PHAF1, PLRG1, PLS1, POLR3A, PPP6R3, PRKACB, PTPDC1, PVR, RAP2C, RB1, RGMB, RHOC, RLIM, RORA, RPF2, RRN3, RUFY2, SAMD12, SAMD8,
SCD, SH3GLB1, SIK1, SLC25A44, SLC25A46, SLC5A3, SMOC1, SOCS7, STK11IP, TCF7L2, TMEM100, TMEM200C, TRAPPC2, UBXN2A, WASL, WIPF2, XIAP, YWHAZ, ZNF107, ZNF681, ZNF805

Weak evidence from PAR-CLIP, PMID 22012620 (39):
KCNJ8, NME6, ZNF93, ELAVL2, TMEM196, TNFRSF10B, RPS6KA5, ZMYM1, RNASEH1, TPK1, SALL3, FHDC1, KLF3, CLEC12B, ZNF264, TXK, ADAT2, ZNF532, SERF1A, TIMM17A, TBL1XR1, ZNF385A, TMEM131L, UNK, PRKAR1A,
KMT5B, HMBOX1, MTPAP, DNAJB6, ABHD15, EIF4H, SPTLC2, KMT2B, XIRP2, SERF1B, DPYSL2, FBXL7, TIPE1, EXO5

Weak evidence from PAR-CLIP, PMID 22100165 (18):
A1CF, ATAD2, CADM2, CEP170, EMC1, ITGA2, LLPH, NPNT, NRIP3, PFKFB2, SLCO5A1, SORCS2, SREK1IP1, TMEM9B, TP53INP1, TSR1, VPS50, WNK3

Weak evidence from PAR-CLIP, PMID 22291592 (1):
MORC1

Weak evidence from PAR-CLIP, PMID 23446348 (83):
- ACTR2 (actin related protein 2)
- ACVR1B (activin A receptor type 1B)
- AGO3 (argonaute RISC catalytic component 3)
- BCL2L2 (BCL2 like 2)
- BMP8B (bone morphogenetic protein 8b)
- BTF3L4 (basic transcription factor 3 like 4)
- BTG3 (BTG anti-proliferation factor 3)
- CAVIN1 (caveolae associated protein 1)
- CENPQ (centromere protein Q)
- CEP72 (centrosomal protein 72)
- CNKSR3 (CNKSR family member 3)
- COX19 (cytochrome c oxidase assembly factor COX19)
- CRCP (CGRP receptor component)
- CREB1 (cAMP responsive element binding protein 1)
- CRISPLD2 (cysteine rich secretory protein LCCL domain containing 2)
- CYCS (cytochrome c, somatic)
- DCTN6 (dynactin subunit 6)
- DENND11 (DENN domain containing 11)
- DNAJC10 (DnaJ heat shock protein family (Hsp40) member C10)
- DNTTIP2 (deoxynucleotidyltransferase terminal interacting protein 2)
- EFCAB11 (EF-hand calcium binding domain 11)
- ELK4 (ETS transcription factor ELK4)
- EPS15L1 (epidermal growth factor receptor pathway substrate 15 like 1)
- FNBP1L (formin binding protein 1 like)
- FOXK1 (forkhead box K1)
- FXYD5 (FXYD domain containing ion transport regulator 5)
- FZD9 (frizzled class receptor 9)
- GINS4 (GINS complex subunit 4)
- GPR155 (G protein-coupled receptor 155)
- GRK7 (G protein-coupled receptor kinase 7)
- HNRNPR (heterogeneous nuclear ribonucleoprotein R)
- HYPK (huntingtin interacting protein K)
- KCNA7 (potassium voltage-gated channel subfamily A member 7)
- KCNMB1 (potassium calcium-activated channel subfamily M regulatory beta subunit 1)
- KIF6 (kinesin family member 6)
- KLHL36 (kelch like family member 36)
- LZIC (leucine zipper and CTNNBIP1 domain containing)
- MARCHF6 (membrane associated ring-CH-type finger 6)
- MDM2 (MDM2 proto-oncogene)
- MED16 (mediator complex subunit 16)
- MED18 (mediator complex subunit 18)
- MFN1 (mitofusin 1)
- MFSD8 (major facilitator superfamily domain containing 8)
- MIXL1 (Mix paired-like homeobox)
- MORF4L1 (mortality factor 4 like 1)
- NACC2 (NACC family member 2)
- NAGK (N-acetylglucosamine kinase)
- NARS1 (asparaginyl-tRNA synthetase 1)
- NEK8 (NIMA related kinase 8)
- NR2F6 (nuclear receptor subfamily 2 group F member 6)
- NUFIP2 (nuclear FMR1 interacting protein 2)
- PCBP2 (poly(rC) binding protein 2)
- PCLAF (PCNA clamp associated factor)
- PDPK1 (3-phosphoinositide dependent protein kinase 1)
- PHTF2 (putative homeodomain transcription factor 2)
- PKNOX1 (PBX/knotted 1 homeobox 1)
- POLR1B (RNA polymerase I subunit B)
- PRIM1 (DNA primase subunit 1)
- QKI (QKI, KH domain containing RNA binding)
- QSOX1 (quiescin sulfhydryl oxidase 1)
- RBM20 (RNA binding motif protein 20)
- RESF1 (retroelement silencing factor 1)
- REST (RE1 silencing transcription factor)
- RRAGD (Ras related GTP binding D)
- SERF2 (small EDRK-rich factor 2)
- SLC28A1 (solute carrier family 28 member 1)
- SMAD4 (SMAD family member 4)
- SOCS5 (suppressor of cytokine signaling 5)
- SP4 (Sp4 transcription factor)
- TMEM134 (transmembrane protein 134)
- TMEM242 (transmembrane protein 242)
- TMEM38A (transmembrane protein 38A)
- TNRC6B (trinucleotide repeat containing adaptor 6B)
- TTC9 (tetratricopeptide repeat domain 9)
- WSB1 (WD repeat and SOCS box containing 1)
- YIPF4 (Yip1 domain family member 4)
- ZC3H12C (zinc finger CCCH-type containing 12C)
- ZNF180 (zinc finger protein 180)
- ZNF202 (zinc finger protein 202)
- ZNF417 (zinc finger protein 417)
- ZNF514 (zinc finger protein 514)
- ZNF682 (zinc finger protein 682)
- ZNF780A (zinc finger protein 780A)

Weak evidence from PAR-CLIP, PMID 23592263 (73):
- AKR7A2 (aldo-keto reductase family 7 member A2)
- UGCG (UDP-glucose ceramide glucosyltransferase)
- MYLIP (myosin regulatory light chain interacting protein)
- ZFYVE21 (zinc finger FYVE-type containing 21)
- ZBTB5 (zinc finger and BTB domain containing 5)
- SGPL1 (sphingosine-1-phosphate lyase 1)
- POFUT3 (protein O-fucosyltransferase 3)
- CABLES1 (Cdk5 and Abl enzyme substrate 1)
- CNOT4 (CCR4-NOT transcription complex subunit 4)
- SGMS1 (sphingomyelin synthase 1)
- SOX4 (SRY-box transcription factor 4)
- FOXQ1 (forkhead box Q1)
- NETO2 (neuropilin and tolloid like 2)
- MLLT1 (MLLT1 super elongation complex subunit)
- PDGFB (platelet derived growth factor subunit B)
- RPS27A (ribosomal protein S27a)
- CSNK1A1 (casein kinase 1 alpha 1)
- BMP2 (bone morphogenetic protein 2)
- BZW1 (basic leucine zipper and W2 domains 1)
- BTG2 (BTG anti-proliferation factor 2)
- SHOC2 (SHOC2 leucine rich repeat scaffold protein)
- SLC22A23 (solute carrier family 22 member 23)
- ZFYVE9 (zinc finger FYVE-type containing 9)
- ICMT (isoprenylcysteine carboxyl methyltransferase)
- ANKH (ANKH inorganic pyrophosphate transport regulator)
- PTGFRN (prostaglandin F2 receptor inhibitor)
- THY1 (Thy-1 cell surface antigen)
- FHIP2A (FHF complex subunit HOOK interacting protein 2A)
- ANKRD33B (ankyrin repeat domain 33B)
- NIN (ninein)
- CNOT6L (CCR4-NOT transcription complex subunit 6 like)
- CAPN15 (calpain 15)
- ZFYVE26 (zinc finger FYVE-type containing 26)
- HSPA8 (heat shock protein family A (Hsp70) member 8)
- ATXN7L3B (ataxin 7 like 3B)
- BBX (BBX high mobility group box domain containing)
- PITPNA (phosphatidylinositol transfer protein alpha)
- BCL2L11 (BCL2 like 11)
- ANKRD50 (ankyrin repeat domain 50)
- ZNF652 (zinc finger protein 652)
- WAC (WW domain containing adaptor with coiled-coil)
- TPM4 (tropomyosin 4)
- KLF6 (KLF transcription factor 6)
- CHSY1 (chondroitin sulfate synthase 1)
- HMGB3 (high mobility group box 3)
- COIL (coilin)
- PXK (PX domain containing serine/threonine kinase like)
- MYO1D (myosin ID)
- AKAP11 (A-kinase anchoring protein 11)
- CCND1 (cyclin D1)
- GPR157 (G protein-coupled receptor 157)
- SMIM13 (small integral membrane protein 13)
- KRT10 (keratin 10)
- PTP4A1 (protein tyrosine phosphatase 4A1)
- SLC30A1 (solute carrier family 30 member 1)
- BSCL2 (BSCL2 lipid droplet biogenesis associated, seipin)
- KIAA0513 (KIAA0513)
- PRICKLE4 (prickle planar cell polarity protein 4)
- PDRG1 (p53 and DNA damage regulated 1)
- ADAR (adenosine deaminase RNA specific)
- DUSP2 (dual specificity phosphatase 2)
- SLC30A7 (solute carrier family 30 member 7)
- TFAM (transcription factor A, mitochondrial)
- F3 (coagulation factor III, tissue factor)
- TRIP10 (thyroid hormone receptor interactor 10)
- ZNF70 (zinc finger protein 70)
- LPAR2 (lysophosphatidic acid receptor 2)
- NFIB (nuclear factor I B)
- ZDHHC20 (zDHHC palmitoyltransferase 20)
- B2M (beta-2-microglobulin)
- SPRED1 (sprouty related EVH1 domain containing 1)
- ERGIC2 (ERGIC and golgi 2)
- SEMA7A (semaphorin 7A (JohnMiltonHagen blood group))

Weak evidence from PAR-CLIP, PMID 24398324 (10):
- ACER2 (alkaline ceramidase 2)
- C3orf38 (chromosome 3 open reading frame 38)
- DNAJB9 (DnaJ heat shock protein family (Hsp40) member B9)
- GATA6 (GATA binding protein 6)
- LAMTOR1 (late endosomal/lysosomal adaptor, MAPK and MTOR activator 1)
- MAP7 (microtubule associated protein 7)
- MAPRE3 (microtubule associated protein RP/EB family member 3)
- PPP1R15B (protein phosphatase 1 regulatory subunit 15B)
- SKIL (SKI like proto-oncogene)
- TRIM37 (tripartite motif containing 37)

Weak evidence from PAR-CLIP, PMID 26701625 (8):
DCBLD2, EREG, GPR183, MICOS10-NBL1, NBL1, PLEKHM1, RAB3IP, SYNJ2BP

Weak evidence from PAR-CLIP, PMID 27292025 (10):
DPP9, DSTYK, ISY1, KPNA6, LIMK1, NR3C1, PMAIP1, SESN1, SLC12A6, TRIM65
